Reaction: O2 + 5-Methyltryptophan <-> 5-Methyl-N-formylkynurenine (SABIO-RK)

Homo sapiens: tryptophan 2,3-dioxygenase (EC 1.13.11.11), TDO2 (P48775). Source: A kinetic, spectroscopic, and redox study of human tryptophan 2,3-dioxygenase (PMID 18370401).
  O2 + 5-Methyltryptophan => 5-Methyl-N-formylkynurenine; cofactor Heme
  values for wildtype TDO, C-terminal 6xHis-tag, pH 8.0, 25.0 °C: kcat/Km(5-Methyltryptophan) 100 M^-1 s^-1
Homo sapiens: indoleamine 2,3-dioxygenase (EC 1.13.11.52), IDO1 (P14902). Source: A kinetic, spectroscopic, and redox study of human tryptophan 2,3-dioxygenase (PMID 18370401).
  O2 + 5-Methyltryptophan => 5-Methyl-N-formylkynurenine; cofactor Heme; rate law Michaelis-Menten; recombinant; pH 8, 25 °C; Km(5-Methyltryptophan) 9.8e-05 ± 1.4e-05 M, kcat 3.78 ± 0.16 s^-1
Homo sapiens: indoleamine 2,3-dioxygenase (EC 1.13.11.52), IDO2 (Q6ZQW0). Source: Human indoleamine 2,3-dioxygenase-2 has substrate specificity and inhibition characteristics distinct from those of indoleamine 2,3-dioxygenase-1 (PMID 24875753).
  O2 + 5-Methyltryptophan => 5-Methyl-N-formylkynurenine; tissue liver; cofactor Heme; rate law Michaelis-Menten; recombinant; pH 7.5, 25 °C; Km(5-Methyltryptophan) 0.00157 ± 0.000188 M, kcat/Km(5-Methyltryptophan) 229 M^-1 s^-1, concentration(unknown compound) 4e-07 to 2e-06 M, concentration(5-Methyltryptophan) 0.0001 to 0.015 M, kcat 0.36 ± 0.02 s^-1
Xanthomonas campestris: tryptophan 2,3-dioxygenase (EC 1.13.11.11).
  5-Methyltryptophan + O2 => 5-Methyl-N-formylkynurenine; rate law Michaelis-Menten; recombinant; pH 7.5, 25 °C; Km(5-Methyltryptophan) 0.000357 ± 1.2e-05 M, kcat/Km(5-Methyltryptophan) 1.01e+05 M^-1 s^-1, kcat 3.59 ± 0.05 s^-1
Xanthomonas campestris: tryptophan 2,3-dioxygenase (EC 1.13.11.11), kynA (Q8PDA8). Source: Histidine 55 of tryptophan 2,3-dioxygenase is not an active site base but regulates catalysis by controlling substrate binding (PMID 18783250).
  O2 + 5-Methyltryptophan => 5-Methyl-N-formylkynurenine; cofactor Heme
  values for wildtype C-terminal His6-tagged, pH 7.5, 25.0 °C: Km(5-Methyltryptophan) 0.000357 M, kcat(5-Methyltryptophan) 3.59 s^-1, kcat/Km(5-Methyltryptophan) 1.01e+05 M^-1 s^-1
  values for mutant H55A C-terminal His6-tagged, pH 7.5, 25.0 °C: Km(5-Methyltryptophan) 0.000395 M, kcat(5-Methyltryptophan) 0.4 s^-1, kcat/Km(5-Methyltryptophan) 1e+04 M^-1 s^-1
  values for mutant H55S C-terminal His6-tagged, pH 7.5, 25.0 °C: Km(5-Methyltryptophan) 0.001302 M, kcat(5-Methyltryptophan) 1.45 s^-1, kcat/Km(5-Methyltryptophan) 1.1e+04 M^-1 s^-1